Caption: A. In viruses, PRF events result in synthesis of C-terminally extended fusion proteins. In many virus families (e.g. Retroviridae, Totiviridae), rates of -1 PRF determine the stoichiometric ratios of capsid (pink Gag) to replicase (pink+blue Gag-pol) proteins. Correct ratios are critical for viral particle assembly. B. Canonical ‘genomic’ -1 PRF signals or poly(A) tracks (blue triangle) can direct an elongating ribosome to a -1 frame premature termination codon (PTC). The recognition of the PTC by the ribosome results in activation of nonsense mediated mRNA decay (NMD) pathway and subsequent degradation of the transcript through a process of decapping and deadenylation followed by exonucleolytic degradation by Xrn1p (5′ → 3′) and the Ski complex (3′ → 5′).
Paper: Reprogramming the genetic code: the emerging role of ribosomal frameshifting in regulating cellular gene expression. Vivek M. Advani, et al. Bioessays. ;38(1):21-26. PMC4749135, F1
Pathway figure: Reprogramming the genetic code: the emerging role of ribosomal frameshifting in regulating cellular gene expression
